RHEA:13469: uracil/thymine dehydrogenase

Enzyme classification: EC 1.17.99.4, uracil/thymine dehydrogenase
Equation: thymine + A + H2O = 5-methylbarbiturate + AH2 + H(+)
Left side:
- thymine: CHEBI:17821; formula C5H6N2O2, charge 0; SMILES Cc1c[nH]c(=O)[nH]c1=O
- A [hydrogen acceptor]: CHEBI:13193; formula R, charge 0; SMILES *
- H2O [water]: CHEBI:15377; formula H2O, charge 0; SMILES O
Right side:
- 5-methylbarbiturate [5-methylbarbituride]: CHEBI:58571; formula C5H5N2O3, charge -1; SMILES C[c-]1c(=O)[nH]c(=O)[nH]c1=O
- AH2 [hydrogen donor]: CHEBI:17499; formula H2R, charge 0; SMILES [H]*[H]
- H(+) [hydron]: CHEBI:15378; formula H, charge 1; SMILES [H+]
Reaction SMILES (left to right): CC1=CNC(=O)NC1=O.*.[H]O[H]>>C[C-]1C(=O)NC(=O)NC1=O.[H]*[H].[H+]
Status: approved, chemically balanced.
Gene Ontology function: GO:0052620 thymine dehydrogenase activity
Cross-references: MetaCyc RXN-8646; KEGG R01413

Enzymes curated in Swiss-Prot (3 proteins, 1 organisms):
- Rhodococcus erythropolis (Arthrobacter picolinophilus): utdh-m, Uracil/thymine dehydrogenase subunit beta (B0M0V2; physiological direction left-to-right; experimental; PMID:38485553); utdh-s, Uracil/thymine dehydrogenase subunit gamma (B0M0V3; physiological direction left-to-right; experimental; PMID:38485553); utdh-l, Uracil/thymine dehydrogenase subunit alpha (B0M0V4; physiological direction left-to-right; experimental; PMID:38485553)

Literature: PMID:11485332, PMID:12981104, PMID:14955523, PMID:38485553, PMID:14927671, PMID:14927672
